Organism: Homo sapiens
Source: DisGeNet, disease

Members (3):
1. PTGS1, TFB1M, TRMU

Category: Deafness, Sensorineural, Autosomal-Mitochondrial Type